Curated chemical-gene interactions, Comparative Toxicogenomics Database
Organism: Danio rerio

The compound results in increased activity of protein:
- esr1, esr2a, esr2b (PMID 22045033)

Interactions in context:
- the compound binds to and results in increased activity of ESR1 protein (PMID 33049310)
- the compound binds to and results in increased activity of ESR2A protein (PMID 33049310)
- the compound binds to and results in increased activity of ESR2B protein (PMID 33049310)
- the compound inhibits the reaction [Dihydrotestosterone binds to SHBG protein] (PMID 18725242)

Compound: Hexestrol (MeSH D006589)
